RHEA:58976: malonaldehyde + O2 + H2O = 3-oxopropanoate + H2O2 + H(+)

Left side:
- malonaldehyde: CHEBI:566274; formula C3H4O2, charge 0; SMILES O=CCC=O
- O2 [dioxygen]: CHEBI:15379; formula O2, charge 0; SMILES O=O
- H2O [water]: CHEBI:15377; formula H2O, charge 0; SMILES O
Right side:
- 3-oxopropanoate: CHEBI:33190; formula C3H3O3, charge -1; SMILES O=CCC(=O)[O-]
- H2O2 [hydrogen peroxide]: CHEBI:16240; formula H2O2, charge 0; SMILES OO
- H(+) [hydron]: CHEBI:15378; formula H, charge 1; SMILES [H+]
Reaction SMILES (left to right): [H]C(=O)CC([H])=O.O=O.[H]O[H]>>[H]C(=O)CC(=O)[O-].[H]OO[H].[H+]
Status: approved, chemically balanced.
Gene Ontology function: GO:0004031 aldehyde oxidase activity
Specific form of: an aldehyde + O2 + H2O = a carboxylate + H2O2 + H(+) (RHEA:16829)

Enzymes curated in Swiss-Prot (1 proteins, 1 organisms):
- Arabidopsis thaliana (Mouse-ear cress): AAO4, Aldehyde oxidase 4 (Q7G191; experimental; PMID:28188272)

Literature: PMID:28188272
